(3R)-hydroxy-20:2delta11,14 (cpd34639) in ModelSEED biochemistry

formula C41H66N7O18P3S, charge -4, mass 1069.99; SMILES CCCCC/C=C\C/C=C\CCCCCCC[C@@H](O)CC(=O)SCCNC(=O)CCNC(=O)[C@H](O)C(C)(C)COP(=O)([O-])OP(=O)([O-])OC[C@H]1O[C@@H](n2cnc3c(N)ncnc32)[C@H](O)[C@@H]1OP(=O)([O-])[O-]; InChIKey MNTSLNSVZACNCX-JPDDAYGWSA-J

Synonyms: (3R)-hydroxy-(11Z,14Z)-eicosadienoyl-CoA; (3R,11Z,14Z)-3-hydroxyeicosadienoyl-CoA(4-); (3R,11Z,14Z)-3-hydroxyeicosadienoyl-coenzyme A(4-); (3R,11Z,14Z)-3-hydroxyicosa-11,14-dienoyl-CoA; (3R,11Z,14Z)-3-hydroxyicosadienoyl-CoA; (3R,11Z,14Z)-3-hydroxyicosadienoyl-coenzyme A(4-); (R)-3-OH-C20:2(omega-6)-CoA(4-); (R)-3-hydroxy-(11Z,14Z)-icosadienoyl-CoA(4-)

MetaCyc CPD-17347; ChEBI 76408

Consumed in:
- NADP + (3R)-hydroxy-20:2delta11,14 <=> NADPH + H+ + (11Z,14Z)-3-oxoicosa-11,14-dienoyl-CoA (rxn42950)
- (3R)-hydroxy-20:2delta11,14 <=> H2O + (2E,11Z,14Z)-icosa-2,11,14-trienoyl-CoA (rxn43898)